A drug

[Properties]
  Formula: C6H8O6
  Exact mass: 176.0321
  Mol weight: 176.12

[Efficacy]
  Antiscorbutic, Supplement (vitamin C)

[Diseases]
  Scurvy

Name of this drug: Ascorbic acid (JP19/USP/INN)
KEGG drug D00018
Also called: Ascoltin (TN); Ascorbicap (TN); ASCOR (TN)

[Classification]
  Anatomical Therapeutic Chemical (ATC) classification > A ALIMENTARY TRACT AND METABOLISM > A11 VITAMINS > A11G ASCORBIC ACID (VITAMIN C), INCL. COMBINATIONS > A11GA Ascorbic acid (vitamin C), plain > A11GA01 Ascorbic acid (vit C)
  Anatomical Therapeutic Chemical (ATC) classification > G GENITO URINARY SYSTEM AND SEX HORMONES > G01 GYNECOLOGICAL ANTIINFECTIVES AND ANTISEPTICS > G01A ANTIINFECTIVES AND ANTISEPTICS, EXCL. COMBINATIONS WITH CORTICOSTEROIDS > G01AD Organic acids > G01AD03 Ascorbic acid
  Anatomical Therapeutic Chemical (ATC) classification > S SENSORY ORGANS > S01 OPHTHALMOLOGICALS > S01X OTHER OPHTHALMOLOGICALS > S01XA Other ophthalmologicals > S01XA15 Ascorbic acid
  USP drug classification > Electrolytes/Minerals/Metals/Vitamins > Vitamins > Ascorbic Acid
  Therapeutic category of drugs in Japan > 3  Agents affecting metabolism > 31  Vitamins > 314  Vitamin C preparations > 3140  Vitamin C preparations
  Classification of Japanese OTC drugs > Nourishing tonics and health supplements > 38 Vitamin C based drugs
  Classification of Japanese OTC drugs > Nourishing tonics and health supplements > 41 Vitamin EC based drugs
  Classification of Japanese OTC drugs > Nourishing tonics and health supplements > 43 Vitamin containing supplements
  Risk category of Japanese OTC drugs > Third-class OTC drugs > Inorganic and organic chemicals > Ascorbic acid
  Drugs listed in the Japanese Pharmacopoeia > Chemicals

[Comment]
  Same as: C00072
  Therapeutic category: 3140
  ATC code: A11GA01 G01AD03 S01XA15
  Chemical structure group: DG00126
  Product (DG00126): D00018<JP/US>
  Product (mixture): D04899<JP> D04909<JP> D07851<JP> D08739<JP> D08830<JP> D11552<US>

[Cross-references]
  CAS: 50-81-7
  PubChem: 7847086
  ChEBI: 29073
  PDB-CCD: ASC[PDBj]
  LigandBox: D00018
  J-GLOBAL: J2.301I
